Gpd1l (MGI:MGI:1289257)
Organism: Mus musculus
Type: Gene Ontology causal activity model

Annotated activities:
- Gpd1l acts causally upstream of or within NAD+ metabolic process [PMID 19745168]